SERPIND1 (Homo sapiens): relations recorded in Comparative Toxicogenomics Database
Gene-to-gene relations here were derived automatically, often by joining two papers through a shared chemical. They need not mean that one gene acts on the other.

SERPIND1 changes the state of F2.
SERPIND1 has its expression controlled by TP53 [PMID 15016801].
SERPIND1 has its state changed by ABCG2 [PMID 23896426, 37660740]; ATOX1 [PMID 23896426, 32278528]; ATP7A [PMID 11350187, 14985339, 15467011, 15923132, 21336677, 23345593 and 5 more]; ATP7B [PMID 16549536, 23896426, 24368744, 24522273, 32278528]; CA1 [PMID 23720494, 23896426]; CLDN3 [PMID 23053666, 23896426]; CLDN4 [PMID 23053666, 23896426]; EGF [PMID 1502195, 23896426]; ESR1 [PMID 23896426, 31689473]; GCLC [PMID 23896426]; HSPA1B [PMID 16513158, 23896426]; IFNA1 [PMID 16005709, 23896426]; IFNA13 [PMID 16005709, 23896426]; IFNG [PMID 19306086, 23896426]; IL1A [PMID 1502195, 9278552, 23896426]; IL1B [PMID 1502195, 23896426]; IL6 [PMID 16513158, 20471814, 21333594, 23896426]; LEP [PMID 10965932, 23896426]; MCOLN1 [PMID 20864526, 23896426]; MIR182 [PMID 22045813, 23896426]; MIR183 [PMID 22045813, 23896426]; MIR96 [PMID 22045813, 23896426]; MT1A [PMID 22995156, 23896426]; MT2A [PMID 20303360, 21328412, 23896426]; MTHFR [PMID 23896426, 24583748].
SERPIND1 has its state changed by NBDY [PMID 23720494, 23896426]; NGB [PMID 19154338, 23896426]; PPCDC [PMID 23720494, 23896426]; PSEN1 [PMID 21239495, 23896426]; SCO1 [PMID 21563821, 23896426]; SCO2 [PMID 21563821, 23345593, 23896426]; SELENBP1 [PMID 23720494, 23896426]; SLC11A2 [PMID 12388109, 19306086, 22562489, 23896426, 28904291]; SLC30A1 [PMID 18615482, 23896426]; SLC30A2 [PMID 17065149, 17126599, 17349999, 19494234, 19496757, 23896426]; SLC30A3 [PMID 17349999, 23896426]; SLC30A5 [PMID 17234632, 23896426]; SLC30A8 [PMID 16984975, 23896426]; SLC31A1 [PMID 23896426, 25594011, 32278528]; SLC31A2 [PMID 23896426, 24522273]; SLC39A1 [PMID 11301334, 12888280, 14525987, 15322118, 17126599, 23896426 and 1 more]; SLC39A14 [PMID 23896426, 28904291]; SLC39A4 [PMID 12801924, 14709598, 15322118, 17126599, 17202136, 23896426]; SLC39A6 [PMID 12839489, 17126599, 18272141, 23896426]; SLC39A8 [PMID 18390834, 22345571, 23896426, 26102734, 34822840]; SLC47A1 [PMID 23896426, 27871888]; SLC47A2 [PMID 23896426, 27871888]; SLC8A1 [PMID 10329968, 23896426]; SMIM1 [PMID 23720494, 23896426]; TNF [PMID 7532385, 16513158, 19306086, 22345571, 23896426].
SERPIND1 has its state changed by TRPM7 [PMID 23896426, 30770447, 32080757]; TRPV5 [PMID 23896426, 23968883]; TRPV6 [PMID 21146870, 23896426, 23968883].
SERPIND1 is affected by 17alpha-ethynylestradiol [PMID 15669648, 27344345]; 17beta-estradiol [PMID 20106945]; 2,3,7,8-tetrachlorodibenzodioxine [PMID 19770486, 20106945]; 2,4-dibromophenyl 2,4,6-tribromophenyl ether [PMID 31675489]; 5-fluorouracil; CGP 52608 [PMID 28238834]; Copper; O-methyleugenol [PMID 32234424]; Resveratrol [PMID 23557933]; Zinc deficiency; aflatoxin B1 [PMID 19770486, 20106945, 27153756]; benzo[a]pyrene [PMID 19770486, 27901495, 32234424]; bisphenol A [PMID 30903817, 33376534]; cadmium atom; copper(II) sulfate [PMID 19549813]; cyclosporin A [PMID 20106945, 23830897, 25562108, 27344345]; dioxygen [PMID 26516004]; doxorubicin [PMID 29803840]; gestodene [PMID 15669648]; hydroquinone O-beta-D-glucopyranoside [PMID 17103032]; methyltestosterone [PMID 27344345]; nickel atom; paracetamol [PMID 29067470]; perfluorodecanoic acid [PMID 23567314]; perfluorododecanoic acid [PMID 23567314].
SERPIND1 is affected by perfluorononanoic acid [PMID 32588087]; perfluorooctane-1-sulfonic acid [PMID 20936131, 32588087]; perfluorooctanoic acid [PMID 18467677, 19162173, 26879310, 32588087]; perfluoroundecanoic acid [PMID 23567314, 23602845]; quercetin [PMID 21632981]; sodium arsenite [PMID 29301061, 37682722]; valproic acid [PMID 15901671, 25979313, 29154799].
SERPIND1 is in a complex with RORA.